Receptor: SIFaR
Organism: Drosophila melanogaster
Protein name: Neuropeptide SIFamide receptor

Ligands in cell-cell communication lists:
- SIFa (Neuropeptide SIFamide): listed by FlyPhoneDB, FlyPhoneDB2; other; high rank; annotation